RNA decapping and exonuclease complex, DCP1B variant
Organism: Homo sapiens
Complex Portal accession: CPX-7341

Removes the 7-methyl guanine cap structure from mRNA molecules, yielding a 5'-phosphorylated mRNA fragment and 7m-GDP. This is a critical step in bulk mRNA turnover and also in specific mRNA decay pathways triggered by the presence of AU-rich elements, a nonsense codon or miRNA-binding sites. Decapping inhibits translation initiation and commits the mRNA to full degradation by the 5'-to-3' exonuclease XRN1 (Q8IZH2). Additional proteins, for example the microprotein NBDY (A0A0U1RRE5) may bind to the complex and regulate target specificity and also subcellular location of the complex.

Properties: EDC4 serves as a scaffold for complex assembly, providing binding sites for DCP1, DCP2 and XRN1. DCP2 and XRN1 bind simultaneously to the EDC4 C-terminal domain through short linear motifs. Trimerization, via an antiparallel assembly comprised of three kinked alpha-helices, is required for DCP1 to be incorporated into the active complex and for efficient mRNA decapping.

Gene Ontology: deadenylation-dependent decapping of nuclear-transcribed mRNA (GO:0000290); nuclear-transcribed mRNA catabolic process, deadenylation-dependent decay (GO:0000288); 5'-3' exoribonuclease activity (GO:0004534); P-body (GO:0000932); RNA decapping complex (GO:0098745); 5'-(N(7)-methylguanosine 5'-triphospho)-[mRNA] hydrolase activity (GO:0140933)

Components:
- DDX6 (Probable ATP-dependent RNA helicase DDX6, UniProt P26196)
- EDC4 (Enhancer of mRNA-decapping protein 4, UniProt Q6P2E9)
- DCP2 (m7GpppN-mRNA hydrolase, UniProt Q8IU60)
- DCP1B (mRNA-decapping enzyme 1B, UniProt Q8IZD4), 3 copies
- XRN1 (5'-3' exoribonuclease 1, UniProt Q8IZH2)
- EDC3 (Enhancer of mRNA-decapping protein 3, UniProt Q96F86)

EC: 3.1.13, 3.6.1.62, 3.6.4.13
Rhea reactions: RHEA:67484, RHEA:13065
Reactome: R-HSA-429991
Evidence: biological system reconstruction evidence based on inference from background scientific knowledge used in manual assertion (ECO:0005547)
References: PMID 24510189, PMID 34827671